Pathway figure: Iron metabolism in prostate cancer microenvironment
Paper: Iron Metabolism in Prostate Cancer; From Basic Science to New Therapeutic Strategies. Driton Vela. Front Oncol. 2018;8:547. PMC6277552, Figure 1
Automatic matches of the figure's words to Homo sapiens gene names (unchecked): TAM, LIPI, IL6

Caption: Iron metabolism in prostate cancer microenvironment. Prostate cancer cells are characterized with a differential expression of iron-related proteins compared to normal cells. These changes include upregulation of iron-import proteins (TFR1), overexpression of intracellular regulators of iron metabolism (IRP2), downregulation of iron export (FPN). In addition, recent data suggest that prostate cancer cells increase their labile iron pool by increasing the activity of hydrogen pumps and ferrireductases, which causes increased release of iron from endosomes. These actions will further increase labile iron pool. In addition, prostate cancer cells interact with their surroundings to increase iron delivery. This is believed to be done by stimulating TAMs to produce Lp2, which then binds iron and delivers it to cancer cells. Also, PCa cells secrete hepcidin locally to reduce their iron export through FPN downregulation and Lp2 to increase iron supply. Iron dymetabolism is also a feature of CSCs and sensescent prostate cells, whose numbers are increased in cancer. It is believed that iron dysregulation observed in CSCs is important for their survival and renewal of cancer cells. On the other hand, senescent prostate cells are known to secrete different molecules, some of which can directly influence the production of iron-related proteins by prostate cancer cells. CSC, cancer stem cell; Feph, ferritinophagy; FPN, ferroportin; Hepc, hepcidin; IL-6, interleukin-6; IRP, iron responsive element-binding protein; LIP, labile iron pool; Lp2R, lipocalin 2 receptor; SASP, senescence-associated secretory phenotype; STAMP2, six transmembrane prostate protein 2; TAM, tumor-associated macrophage; TFR1, transferrin receptor 1; V-ATPase, vacuolar ATPase; Wnt, wingless/integrated pathway.
